Reaction: S-Adenosyl-L-methionine + Novclobiocin 105 <-> S-Adenosyl-L-homocysteine + Novclobiocin 104 (SABIO-RK)